Elymus repens pollen Drug Metabolism (SMP0128356)

Organism: Homo sapiens
Category: Metabolite Pathway / Metabolic

Compounds and other labels in the diagram
Amino acids; Protein